ROY1 (SGD:S000004871)
Organism: Saccharomyces cerevisiae S288C
Type: Gene Ontology causal activity model

Annotated activities:
- ROY1 has GTPase inhibitor activity [direct assay: PMID 21389113]
- ROY1 acts in protein targeting to vacuole [genetic interaction: PMID 21389113]
- ROY1 acts in endocytosis [genetic interaction: PMID 21389113]
Other statements:
- ROY1 (located in cytoplasm) [high throughput direct assay: PMID 14562095]
- ROY1 (located in endoplasmic reticulum) [high throughput direct assay: PMID 26928762]
- ROY1 (located in nucleus) [high throughput direct assay: PMID 14562095]